MNXR185389: reaction in the MetaNetX namespace

Reaction: 2 FERRICYTOCHROME-B5 (MNXM726595) + 1-(9Z-octadecaenoyl)-2-(9Z,12Z,15Z-octadecatrienoyl)-sn-glycero-3-phosphocholine (MNXM9560) + 2 H2O (WATER) = 2 FERROCYTOCHROME-B5 (MNXM726613) + O2 (MNXM735438) + 1-(9Z)-octadecenoyl-2-(9Z,12Z)-octadecadienoyl-sn-glycero-3-phosphocholine (MNXM7973)
Not balanced or not checked.
Compounds:
- FERRICYTOCHROME-B5 (MNXM726595; seedM:cpd27029), C34H30FeN4O4*, charge -1, SMILES [*][Fe-]123N4C5=CC6=C(C=C)C(C)=C(C=C7C(C)=C(CCC(=O)[O-])C(=[N+]71)[CH+]C1=C(CCC(=O)[O-])C(C)=C(C=C4C(C=C)=C5C)N12)N63
- 1-(9Z-octadecaenoyl)-2-(9Z,12Z,15Z-octadecatrienoyl)-sn-glycero-3-phosphocholine (MNXM9560; chebi:86133), C44H80NO8P, charge 0, SMILES CC/C=C\C/C=C\C/C=C\CCCCCCCC(=O)O[C@H](COC(=O)CCCCCCC/C=C\CCCCCCCC)COP(=O)([O-])OCC[N+](C)(C)C
- H2O (WATER; mnx:WATER), H2O, charge 0, SMILES [H]O[H]
- FERROCYTOCHROME-B5 (MNXM726613; seedM:cpd27031), C34H30FeN4O4*, charge -2, SMILES [*][Fe-2]123N4C5=CC6=C(C=C)C(C)=C(C=C7C(C)=C(CCC(=O)[O-])C(=[N+]71)[CH+]C1=C(CCC(=O)[O-])C(C)=C(C=C4C(C=C)=C5C)N12)N63
- O2 (MNXM735438; chebi:15379), O2, charge 0, SMILES O=O
- 1-(9Z)-octadecenoyl-2-(9Z,12Z)-octadecadienoyl-sn-glycero-3-phosphocholine (MNXM7973; chebi:74670), C44H82NO8P, charge 0, SMILES CCCCC/C=C\C/C=C\CCCCCCCC(=O)O[C@H](COC(=O)CCCCCCC/C=C\CCCCCCCC)COP(=O)([O-])OCC[N+](C)(C)C

The same reaction in each source database:
- ModelSEED rxn43816: O2 + 2 H+ + 1-(9Z-octadecenoyl)-2-(9Z,12Z-octadecadienoyl)-sn-glycero-3-phosphocholine + 2 FERROCYTOCHROME-B5 = 2 H2O + 1-(9Z-octadecenoyl)-2-(9Z,12Z,15Z-octadecatrienoyl)-sn-glycero-3-phosphocholine + 2 FERRICYTOCHROME-B5
